Organism: Laribacter hongkongensis (strain HLHK9)

Sub-pathway: deamido-NAD(+) from nicotinate D-ribonucleotide
Step 1 of 1: Probable nicotinate-nucleotide adenylyltransferase, gene nadD (LHK_00143), UniProt C1DA26, EC 2.7.7.18
  nicotinate beta-D-ribonucleotide + ATP + H(+) = deamido-NAD(+) + diphosphate [RHEA:22860]
  Function: Catalyzes the reversible adenylation of nicotinate mononucleotide (NaMN) to nicotinic acid adenine dinucleotide (NaAD).
  Evidence for the pathway: by sequence model

Pathway: NAD(+) biosynthesis (cofactor biosynthesis) in Laribacter hongkongensis (strain HLHK9).
